S-(2-Methylpropionyl)-dihydrolipoamide (cpd02700) in ModelSEED biochemistry

formula C12H23NO2S2, charge 0, mass 277.0; SMILES CC(C)C(=O)SC(CCS)CCCCC(N)=O; InChIKey XZUKURPVWDTXGE-UHFFFAOYSA-N

Synonyms: S-(2-Methylpropanoyl)-dihydrolipoamide; S-(2-methylpropanoyl)-dihydrolipoamide

KEGG C04424; MetaCyc CPD-281; BiGG 2mpdhl

Formed in:
- H+ + 3-Methyl-2-oxobutanoate + Lipoamide <=> CO2 + S-(2-Methylpropionyl)-dihydrolipoamide (rxn01244, EC 1.2.4.4)
- Dihydrolipoamide + Isobutyryl-CoA <=> CoA + S-(2-Methylpropionyl)-dihydrolipoamide (rxn01925, EC 2.3.1.168)
- Lipoamide + 2-Methyl-1-hydroxypropyl-TPP <=> TPP + S-(2-Methylpropionyl)-dihydrolipoamide (rxn07431, EC 1.2.4.4)